Target: NUP54
Organism: Homo sapiens
Identifier: Q7Z3B4
Protein name: Nucleoporin p54

Regulation collected from pathway and interaction resources:
Binding partners, no direction known: AP2B1 [HPRD, HuRI, SPIKE; PMID 16189514]; APC [SPIKE; PMID 20936779]; CCDC85B [HPRD, SPIKE; PMID 16189514]; EXOC1 [HINT, HuRI, IntAct; PMID 33961781, 31413325, 32296183]; HGS [HuRI, IntAct; PMID 25416956, 31515488, 32296183]; HOMER1 [HINT, HuRI, IntAct; PMID 33961781, 32296183]; NUP58 [HINT, HuRI, IntAct; PMID 26316600, 26496610, 27081072, 33961781, 34646014, 35679397, 25416956, 30021884, 31515488, 32296183, 32814053]; NUP62 [BioGRID, HINT, HPRD, HuRI, IntAct, Lit-BM-17, SPIKE; PMID 8045926, 27081072, 27194810, 33961781, 34646014, 35679397, 16189514, 21516116, 25416956, 31515488, 32296183]; NUTF2 [HINT, HPRD, HuRI; PMID 8707840]; RAN [HINT, IntAct; PMID 35271311, 32814053]

Intercellular roles and location: intracellular